cssR regulon
Bacillus subtilis 168, CoryneRegNet 7

Regulator gene: BSU_33010, folding stress-sensitive two-component response regulator

Targets (2):
- htrA (BSU_12900), membrane bound serine protease Do, quality control protease and chaperone (heat-shock protein): experimental (DBTBS), PMID 11555295
Operon starting at BSU_33010
  - cssR (BSU_33010), folding stress-sensitive two-component response regulator: site TGGGATAAAAATGAAAAGAATATGTGAAATTATGAAAA, experimental (DBTBS), PMID 12270824
